Carbohydrate degradation in Rattus norvegicus (Rat)

Class: Carbohydrate degradation

Member: Sucrase-isomaltase, intestinal, gene Si, UniProt P23739, EC 3.2.1.48, 3.2.1.10
  D-maltose + H2O = alpha-D-glucose + D-glucose [RHEA:68796] PMID:27480812
  sucrose + H2O = beta-D-fructose + alpha-D-glucose [RHEA:33795] PMID:27480812
  Hydrolysis of (1->6)-alpha-D-glucosidic linkages in some oligosaccharides produced from starch and glycogen by alpha-amylase, and in isomaltose. PMID:27480812
  isomaltose + H2O = alpha-D-glucose + D-glucose [RHEA:68864] PMID:27480812
  Regulation: The glucose produced is able to inhibit SI activity both competitively, at the active site, and uncompetitively, via allosteric interactions.
  Location: Apical cell membrane; Single-pass type II membrane protein
  Evidence for the pathway: by similarity
